# CcpA regulon

Organism: Geobacillus kaustophilus HTA426
Source: RegPrecise 3
Regulator type: Transcription factor
Size: 44 genes in 17 operons
Method: comparative genomics reconstruction; positions are relative to the first gene's start codon

Regulated operons:
Operon mtlA
  Site: TTGTAAGCGTTTTAAG at -54 (score 4.8)
  mtlA (GK1948): PTS family mannitol-permease II, BC component
Operon xylA-xylB
  Site: ATGAAAGCGTTATAAT at -59 (score 5)
  xylA (GK1875): Xylose isomerase (EC 5.3.1.5)
  xylB (GK1874): Xylulose kinase (EC 2.7.1.17)
Operon ywcB-ywcA
  Site: TTGAAAACGCTTGAAT at -37 (score 4.8)
  ywcB (GK0929): Hypothetical membrane spanning protein
  ywcA (GK0928): Putative sodium:proline symporter
Operon gmuB-gmuA-gmuC-gmuD-gmuR
  Site: TTGAAAACGATATCAT at -50 (score 4.8)
  gmuB (GK1859): PTS system, cellobiose-specific IIB component (EC 2.7.1.69)
  gmuA (GK1858): PTS system, cellobiose-specific IIA component (EC 2.7.1.69)
  gmuC (GK1857): PTS system, cellobiose-specific IIC component (EC 2.7.1.69)
  gmuD (GK1856): Beta-glucosidase (EC 3.2.1.21)
  gmuR (GK1855): Transcriptional regulator of glucomannan utilization, GntR family
Operon araF-araG-araH
  Site: TTGAAAACGCTTCAAC at -129 (score 4.4)
  araF (GK1910): L-arabinose-binding periplasmic protein precursor AraF (TC 3.A.1.2.2)
  araG (GK1909): L-arabinose transport ATP-binding protein AraG (TC 3.A.1.2.2)
  araH (GK1908): L-arabinose transport system permease protein (TC 3.A.1.2.2)
Operon sigL
  Site: TTGGAAGCGTTTTTAT at 96 (score 4.7)
  sigL (GK3061): DNA-directed RNA polymerase sigma subunit SigL
Operon sucC-sucD
  Site: ATGAAAGCGCTAAGAC at -47 (score 4.2)
  sucC (GK1208): Succinyl-CoA ligase [ADP-forming] beta chain (EC 6.2.1.5)
  sucD (GK1209): Succinyl-CoA ligase [ADP-forming] alpha chain (EC 6.2.1.5)
Operon yngJ-yngI-yngH-yngHB-yngG-yngF-yngE
  Site: TTGAAAACGCTTCAAA at -103 (score 4.9)
  yngJ (GK1597): Isovaleryl-CoA dehydrogenase (EC 1.3.99.10)
  yngI (GK1598): Long-chain fatty-acid-CoA ligase (EC 6.2.1.3)
  yngH (GK1599): Biotin carboxylase of methylcrotonyl-CoA carboxylase (EC 6.3.4.14)
  yngHB (GK1600): Biotin carboxyl carrier protein of methylcrotonyl-CoA carboxylase ( EC:6.4.1.2 )
  yngG (GK1601): Hydroxymethylglutaryl-CoA lyase (EC 4.1.3.4)
  yngF (GK1602): Methylglutaconyl-CoA hydratase (EC 4.2.1.18)
  yngE (GK1603): Methylcrotonyl-CoA carboxylase carboxyl transferase subunit (EC 6.4.1.4)
Operon endR
  Site: ATGAAAACGCTTTTGA at -50 (score 4.5)
  endR (GK1942): Probable HTH-type transcriptional regulator endR, LacI family
Operon dat
  Site: ATGTAAGCGCATTCAA at -165 (score 5.1)
  dat (GK2662): Branched-chain amino acid aminotransferase (EC 2.6.1.42)
Operon GK2371-GK2370-BH2954
  Site: AAGAAAGCGGTTTCTT at -43 (score 4.6)
  GK2371: Methylmalonyl-CoA mutase, small subunit (EC 5.4.99.2)
  GK2370: Methylmalonyl-CoA mutase (EC 5.4.99.2)
  BH2954 (GK2369): Protein kinase, ArgK family
Operon lutR-lutA-lutB-lutC
  Site: ATAAAAGCGTTTTCAG at -343 (score 4.8)
  lutR (GK0396): Lactate-responsive regulator, GntR family
  lutA (GK0395): Predicted L-lactate dehydrogenase, Fe-S oxidoreductase subunit
  lutB (GK0394): Predicted L-lactate dehydrogenase, Iron-sulfur cluster-binding subunit
  lutC (GK0393): Predicted L-lactate dehydrogenase, hypothetical protein subunit
Operon glpF-glpK
  Site: TTGACAGCGTTTTCAA at -206 (score 5.1)
  glpF (GK1359): Glycerol uptake facilitator protein
  glpK (GK1360): Glycerol kinase (EC 2.7.1.30)
Operon ndk
  Site: TTATTAGCGCTTTCAA at -105 (score 4.4)
  ndk (GK2209): Nucleoside diphosphate kinase (EC 2.7.4.6)
Operon mmgA-GK3396-mmgB-mmgC
  Site: TTGTAATCGCTTTCTT at -40 (score 4.6)
  mmgA (GK3397): 3-ketoacyl-CoA thiolase [isoleucine degradation] (EC 2.3.1.16)
  GK3396: Hypothetical protein
  mmgB (GK3395): 3-hydroxybutyryl-CoA dehydrogenase (EC 1.1.1.157)
  mmgC (GK3394): Acyl-CoA dehydrogenase, short-chain specific (EC 1.3.99.2)
Operon odhA-odhB
  Site: GTGAAAACGTTTATAC at -123 (score 4.1)
  odhA (GK1023): 2-oxoglutarate dehydrogenase E1 component (EC 1.2.4.2)
  odhB (GK1024): 2-oxoglutarate dehydrogenase E2 component
Operon GK3207-GK3206-GK3205
  Site: TTGAAAGGGGTTTCAA at -41 (score 4.6)
  GK3207: Predicted beta-glucoside-regulated ABC transport system, sugar-binding protein
  GK3206: Predicted beta-glucoside-regulated ABC transport system, permease component 1
  GK3205: Predicted beta-glucoside-regulated ABC transport system, permease component 2

Biological process: Carbon catabolism
Effector: HPr, phosphocarrier protein
Regulator family: LacI
Regulator locus tag: GK2810
Regulog: CcpA - Bacillales
